Subunit: USP22
Organism: Homo sapiens

Complexes listed under this subunit:
SAGA complex: ATXN7L3, ENY2, USP22 [Compleat; PMID 18206972]